MNXR194352: reaction in the MetaNetX namespace

Reaction: H(+) + NADPH + 7-oxoglycolithocholate = NADP(+) + glycochenodeoxycholate
Mass and charge balanced.
Compounds:
- H(+) (MNXM1; mnx:PROTON), H, charge 1, SMILES [H+]
- NADPH (MNXM738702; chebi:57783), C21H26N7O17P3, charge -4, SMILES NC(=O)C1=CN([C@@H]2O[C@H](COP(=O)([O-])OP(=O)([O-])OC[C@H]3O[C@@H](N4C=NC5=C4N=CN=C5N)[C@H](OP(=O)([O-])[O-])[C@@H]3O)[C@@H](O)[C@H]2O)C=CC1
- 7-oxoglycolithocholate (MNXM745352; chebi:137818), C26H40NO5, charge -1, SMILES C[C@H](CCC(=O)NCC(=O)[O-])[C@H]1CC[C@H]2[C@@H]3C(=O)C[C@@H]4C[C@H](O)CC[C@]4(C)[C@H]3CC[C@]12C
- NADP(+) (MNXM5; chebi:58349), C21H25N7O17P3, charge -3, SMILES NC(=O)C1=CC=C[N+]([C@@H]2O[C@H](COP(=O)([O-])OP(=O)([O-])OC[C@H]3O[C@@H](N4C=NC5=C4N=CN=C5N)[C@H](OP(=O)([O-])[O-])[C@@H]3O)[C@@H](O)[C@H]2O)=C1
- glycochenodeoxycholate (MNXM732862; chebi:36252), C26H42NO5, charge -1, SMILES C[C@H](CCC(=O)NCC(=O)[O-])[C@H]1CC[C@H]2[C@@H]3[C@H](O)C[C@@H]4C[C@H](O)CC[C@]4(C)[C@H]3CC[C@]12C

The same reaction in each source database:
- Rhea 65056: glycochenodeoxycholate + NADP(+) = 7-oxoglycolithocholate + NADPH + H(+)
